Pathway: L-methionine biosynthesis via de novo pathway
Organism: Pseudomonas aeruginosa (strain ATCC 15692 / DSM 22644 / CIP 104116 / JCM 14847 / LMG 12228 / 1C / PRS 101 / PAO1)

Class: Amino-acid biosynthesis

Sub-pathway: L-homoserine from L-aspartate
Step 1 of 3: Aspartokinase, gene lysC (PA0904), UniProt O69077, EC 2.7.2.4
  L-aspartate + ATP = 4-phospho-L-aspartate + ADP [RHEA:23776]
Step 2 of 3: Aspartate-semialdehyde dehydrogenase, gene asd (PA3117), UniProt Q51344, EC 1.2.1.11
  L-aspartate 4-semialdehyde + phosphate + NADP(+) = 4-phospho-L-aspartate + NADPH + H(+) [RHEA:24284] PMID:12071715
Step 3 of 3: Homoserine dehydrogenase, gene hom (PA3736), UniProt P29365, EC 1.1.1.3
  L-aspartate 4-semialdehyde + NADPH + H(+) => L-homoserine + NADP(+) [RHEA:15761]
  L-aspartate 4-semialdehyde + NADH + H(+) => L-homoserine + NAD(+) [RHEA:15757]
  Cofactors: a metal cation
  Regulation: Feedback inhibition by threonine.
  Function: Catalyzes the conversion of L-aspartate-beta-semialdehyde (L-Asa) to L-homoserine (L-Hse), the third step in the biosynthesis of threonine and methionine from aspartate.
  Evidence for the pathway: by similarity

Sub-pathway: O-succinyl-L-homoserine from L-homoserine
Step 1 of 1: Homoserine O-succinyltransferase, gene metXS (PA0390), UniProt P57714, EC 2.3.1.46
  L-homoserine + succinyl-CoA = O-succinyl-L-homoserine + CoA [RHEA:22008] PMID:28581482
  Regulation: Requires MetW for activity.
  Location: Cytoplasm
  Evidence for the pathway: curator inference (PMID:7704274)

Sub-pathway: L-homocysteine from O-succinyl-L-homoserine
Step 1 of 1: O-succinylhomoserine sulfhydrylase, gene metZ (PA3107), UniProt P55218, EC 2.5.1.-
  O-succinyl-L-homoserine + hydrogen sulfide = L-homocysteine + succinate [RHEA:27826] PMID:7704274
  Cofactors: pyridoxal 5'-phosphate
  Evidence for the pathway: experimental (PMID:7704274)

Sub-pathway: L-methionine from L-homocysteine (MetE route)
Step 1 of 1: 5-methyltetrahydropteroyltriglutamate--homocysteine methyltransferase, gene metE (PA1927), UniProt P57703, EC 2.1.1.14
  5-methyltetrahydropteroyltri-L-glutamate + L-homocysteine = tetrahydropteroyltri-L-glutamate + L-methionine [RHEA:21196]
  Cofactors: Zn(2+)
  Evidence for the pathway: by sequence model

Sub-pathway: L-methionine from L-homocysteine (MetH route)
Step 1 of 1: Methionine synthase, gene metH (PA1843), UniProt Q9I2Q2, EC 2.1.1.13
  (6S)-5-methyl-5,6,7,8-tetrahydrofolate + L-homocysteine = (6S)-5,6,7,8-tetrahydrofolate + L-methionine [RHEA:11172]
  Cofactors: methylcob(III)alamin, Zn(2+)
  Function: Catalyzes the transfer of a methyl group from methyl-cobalamin to homocysteine, yielding enzyme-bound cob(I)alamin and methionine. Subsequently, remethylates the cofactor using methyltetrahydrofolate (By similarity).
